# autophagy-related protein 14
KEGG ortholog K08335
Symbol: ATG14

## Pathways
- Autophagy - yeast (map04138)

## Functional classification
- KEGG Orthology (KO) > Brite Hierarchies > Protein families: genetic information processing > Membrane trafficking
- KEGG Orthology (KO) > Brite Hierarchies > Protein families: genetic information processing > Mitochondrial biogenesis
- Membrane trafficking > Autophagy > Autophagosome formation proteins > PI3K complex
- Mitochondrial biogenesis > Mitochondrial quality control factors > Mitophagy factors > Autophagy-related proteins

## Genes in model organisms
- Saccharomyces cerevisiae (budding yeast): ATG14

## References
- Kametaka S et al. Apg14p and Apg6/Vps30p form a protein complex essential for autophagy in the yeast, Saccharomyces cerevisiae. J Biol Chem 273:22284-91 (1998) PMID:9712845
